Complex: Nucleosome, variant H3.1-H2A.V-H2B.1
Organism: Mus musculus
Complex Portal accession: CPX-5716
Assembly: Heterooctamer

Nucleosomes wrap and compact DNA into chromatin, limiting DNA accessibility to the cellular machineries which require DNA as a template. Histones thereby play a central role in transcription regulation, DNA repair, DNA replication and chromosomal stability.

Properties: 1.65 tight superhelical turns of 147 base pairs of DNA are wrapped around a histone octamer to form the nucleosome core. The H3-H4 heterodimers pair to form a tetramer through interactions of a four-helix bundle (alpha2 and alpha3 of H3 from each dimer). The association of this (H3-H4)2 tetramer with DNA is the first step in nucleosome assembly. Each H2A-H2B heterodimer binds to the (H3-H4)2 tetramer via another, homologous, four-helix bundle (alpha2 and alpha3 from both H2B and H4), joining the H2B and H4 histone folds

Gene Ontology: chromatin organization (GO:0006325); nucleosome (GO:0000786)

Components:
- double-stranded DNA (CHEBI:4705), 1 copy
- H2bc7 (Histone H2B type 1-F/J/L, UniProt P10853), 2 copies
- H4c1 (Histone H4, UniProt P62806), 2 copies
- H3c1 (Histone H3.1, UniProt P68433), 2 copies
- H2az2 (Histone H2A.V, UniProt Q3THW5), 2 copies

Evidence: biological system reconstruction evidence based on orthology evidence used in manual assertion (ECO:0005544)
References: PMID 24311584